Organism: Bacillales
Source: RegPrecise 3
Regulator type: Transcription factor
Genomes: Oceanobacillus iheyensis HTE831 (2 genes); Bacillus subtilis subsp. subtilis str. 168 (2 genes); Bacillus halodurans C-125 (2 genes); Bacillus licheniformis DSM 13 (2 genes); Bacillus amyloliquefaciens FZB42 (2 genes)
Most common sites: ACTTATA-(3)-ACTTATA, ACTTATT-(3)-ACTTATT, ACTTAAA-(3)-ACTTATT, GCTTATC-(3)-ACTTATA, GCTTATA-(3)-ACTTATA, ACTTATA-(3)-ACTTACA

Regulated gene orthologs, most conserved first:
- glcR (Transcriptional regulator, DeoR family): 5 of 5 genomes (OB2808, BSU36300, BH0847, BLi03861, RBAM_033520)
- ywpJ (Hydrolase (HAD superfamily)): 5 of 5 genomes (OB2809, BSU36290, BH0846, BLi03860, RBAM_033510)

Regulog: GlcR - Bacillales
Regulator family: DeoR
